KCNJ13 (Homo sapiens): relations recorded in PhosphoSitePlus

KCNJ13 has its phosphorylation controlled by PRKACA [PMID 18976636]; PRKCA [PMID 18976636].